Pathway figure: Glycolysis and the HBP
Paper: First characterization of glucose flux through the hexosamine biosynthesis pathway (HBP) in ex vivo mouse heart. Aaron K. Olson, et al. J Biol Chem. 2020 Feb 14;295(7):2018-2033. PMC7029105, F1
Automatic matches of the figure's words to Mus musculus gene names (unchecked): Ogt, Oga, H20

Caption: Glycolysis and the HBP. This scheme shows important metabolic intermediates for these pathways. Intermediates shared between glycolysis and HBP are shown in black, HBP-only intermediates are shown in red, and glycolysis-only intermediates are shown in green. Glucose is initially metabolized to G6P in the first glycolytic step. F6P, the next glycolytic intermediate, can either enter the HBP or undergo further glycolysis to generate pyruvate. GFAT (shown in the red oval) is the rate-limiting enzyme in the HBP and uses glutamine to catalyze the conversion of F6P to glucosamine 6-phosphate. After a series of reactions, uridine diphosphate-β-GlcNAc (UDP-GlcNAc) is the end product of the HBP and serves as the donor for the enzyme OGT to perform O-GlcNAc protein post-translational modifications. The enzyme O-GlcNAcase (OGA) removes the GlcNAc moiety from proteins. UDP-GlcNAc can also be epimerized to UDP-GalNAc, metabolized to n-acetylmannosamine (ManNAc), or utilized in other glycoconjugation reactions. Pyruvate is the end product of glycolysis and can enter the citric acid cycle, be metabolized to lactate, or be excreted from the cell (cellular efflux) as pyruvate or lactate.
